# vab-1
Organism: Caenorhabditis elegans
Protein name: Ephrin receptor 1

Ligands in cell-cell communication lists:
1. efn-2: listed by Armingol 2022; Eph receptor signaling; membrane-bound; Ephrin to EphR; literature supported
2. efn-3: listed by Armingol 2022; Eph receptor signaling; membrane-bound; Ephrin to EphR; literature supported
3. efn-4 (Ephrin-4): listed by Armingol 2022; Eph receptor signaling; membrane-bound; Ephrin to EphR; literature supported
4. mab-20 (Semaphorin-2A): listed by Armingol 2022; Cell migration; membrane-bound; Semaphorin (axon guidance) to EphR; putative based on literature
5. slt-1 (Slit homolog 1 protein): listed by Armingol 2022; Cell migration; secreted; Slit (dorsal nerve cord) Acts as a clue in this case (WormBook) to EphR; literature supported
6. vab-2: listed by Armingol 2022; Eph receptor signaling; membrane-bound; Ephrin to EphR; literature supported
7. vpr-1: listed by Armingol 2022; Eph receptor signaling; membrane-bound; MSP/VAP class to EphR; literature supported